Paper: PMC9494648
Pathway figure: Schematic Presentation of the Probable Synthetic Pathway of the Molecule “SLP”
